Valproic Acid
Xenopus laevis, Comparative Toxicogenomics Database, MeSH D014635

Valproic Acid results in increased expression of mRNA:
- ABCD3, ABHD6, ABTB1, ACAA2, ACAT2, ACOD1LB.L, ADRB1, AHCYL1, AIDA.L, ALDH1A2, ALDOC, ALKBH4, AMT, APOO, ARHGEF2, ARL6, ARRDC2, ASAP2, ATF5.2.S, ATG4D, ATP6V0D1, ATP6V1A, ATP6V1B2, B2M, BABAM1, BABAM2, BAHCC1, BHLHE40, BIRC5L.S, BLOC1S6, BLZF1, BORA, BSDC1, BTG5.2.S, C2CD2L, CALM2, CAMKMT, CAPRIN2, CBFB, CCDC18, CCDC32.L, CCDC77, CCDC93, CD81.L, CDC42SE2, CDK5R2, CDO1, CDX1, CEBPG, CERS5.L, CETN3, CHMP1B, CHP1, CHPF, CHRNA5, CIDEA, CINP, CIPC, CLDN6.L, CML, COASY, COMMD10, CRTC3, CRX, CRX.S, CRY2, CYP4V2, DBI.S, DCP1A, DEPDC7, DEPDC7.S, DER, DGAT2, DHPS, DND1, DNTTIP1, DSCC1, DUSP18, DYNC1LI1, EDEM1, EEF1A1O.L, EEF1A2, EGR1, ELAPOR2, EML4, ENDOUL.L, EOGT, EPS8, EPS8L3, ESYT2.S, ETHE1, FAM161A, FAM177A1, FBXW9, FKBP11, FKBP4, GADD45A, GADD45G, GALNT7, GATA2, GBX2.2.L, GBX2.S, GK5, GNAO1.S, GNPDA1, GOLGA2, GPX1, GRN, GSC, GTPBP2, GTSF1, GUK1, GYG1, H1-0.L, H1-10.S, H2AJ.L, H3C14.L, H3C8.S, HARBI1, HAS-RS.S, HES7.L, HESX1, HIGD1C, HIGD2A, HMBS, HS3ST1, HSD17B10, HSD17B12, IFT80, INCENP.S, INPP1, INPP5K, IRF1, ITPR1, JUN, JUNB, JUND, KATNA1, KCTD5, KEAP1, KIF3B, KIRREL2, KLF10, KLF11, KLF17, KLF4, KLHL24, KPNA7, KRTCAP3, LBH (PMID 15901671)
- LDLRAP1, LDLRAP1.S, LMBRD2, LNPK.L, LRRC58, LSM14B, MAPK11, MAPRE3, MCOLN1, MESPA.S, MFSD14A.L, MICALL2, MIER2, MKNK1, MKS1, MOSPD2, MPI, MRPL53, NABP2, NDRG2, NEK4, NFE2L1, NMRAL1, NOT2, NR1D1, NR1I2, NSMCE4A, NUDT17, NUDT22, NUP88.S, NUPR1.L, OAT, ODF2L, OLFM4, PADI2, PAFAH1B2, PAK1, PDK1, PDK4, PER1, PGM1, PHOSPHO2, PITPNB.2.L, PLD3, PLIN3, PLPBP.L, POC5, POU2F1, POU5F3.L, PPARA, PPID, PPP1R3C, PRADC1, PRDM4, PRDX2, PRKACB, PRKCI, PRPF31, PTAR1.S, PTPN2, PXMP2, QNG1, QSOX1, RAB24, RABGAP1L, RAD51D, RALB, RAP2A, RASL10B, RCBTB1, RFX2, RIC8A, RND1, RPAIN, RPAIN.L, RPS10, RPS6KA1, RPS6KA6, RRM2.L, RTN1.L, SAT1, SAV1, SEC14L5, SESN2, SFXN2, SGK1, SHROOM1, SIGMAR1, SLC1A5, SLC22A5, SLC25A32, SLC25A46.S, SLC2A1, SLC7A3, SMAD9, SMARCAL1, SMOX, SNN.S, SNX30, SOX17, SOX17B.S, SP5L, SPICE1, SPSB1, STAU2, STAU2.S, STK11, STRBP, STXBP3, SUOX, TBC1D24.L, TBC1D31, TBXAS1, TBXT.S, TDRD6, TDRD7, TIPIN, TLL1, TMEM120B, TMEM184B, TMEM254.S, TMEM41B, TMEM45B, TMEM62, TOR2A, TP53BP2, TPCN2, TPD52, TPI1, TRIM36, TRIP4, TSEN54, TULP3, TXNIP, UBXN6, UGDH, UPP2, VEGT.L, VENTX1.L, VENTX2.2.L, VENTX2.L, VENTX2.S, VENTX3.2.S, VPS29, XENF.L, XEPSIN.L, XPR1, ZFP36, ZIC3, ZMIZ2 (PMID 15901671)
- ZNF451, ZSWIM4 (PMID 15901671)

Valproic Acid results in decreased expression of mRNA:
- ACTA2, ACTR5, ADHFE1, AGR3, AIFM3, AK1.L, AK1.S, AKR1A1, ANGPTL2, ANK1, ANKRD2.L, ANO1, ANP32B, ANXA1, ANXA6, AP1G2, APOOL, ARF5, ARG1, ARHGAP45, ASCL1, ASS1, ASTL3A, ATP1A3, BARD1, BAZ1B, BIN1, BNIPL, BRI3BP, CA12, CAMK2B, CAPN8.3.L, CAPN9, CASQ1, CAT2, CAV1, CAV2, CAV3, CAVIN1.L, CAVIN2.S, CAVIN4.S, CBX1, CCN2.L, CD44, CDC5L, CDCA7, CDH20, CEP95, CFL2, CHRNA1, CHRNA1.2.L, CHRND, CKB, CKMT1B.L, CLDN1, CNFN.S, CNMD.L, COBL, COL1A1, COL1A2, COL2A1, COL2A1B, COL3A1, COL6A1, CPLX1, CPNE1, CRISP2, CSF3R, CWC22, CYBB, CYFIP2, DARMIN.L, DDX3X, DHX33, DPYSL4, DSP, DUT, EDNRA, EEF1B2, EGFL6, ELAVL3, ELAVL4, EMILIN1, ENO3, ENTPD1, EPC2, EPX, FAH, FETUB, FKBP7, FLNC, FOXD1, FOXN4, FUT6, GAP43, GAP43.L, GATA4, GJA3, GJC1, GNAL, GNB3, GNL3L, GPM6B, GTF2IRD1, HACD1, HAL, HAND1, HBA4, HEY1, HHATL, HHIP, HNF4A, HOMER3, HOXA2, HOXD10, HSP47, HSPB8, HSPBP1, HTR3A, IGF3, INHBB, KCNA4, KCNE5.L, KDM3A, KMT5B, KMT5B.L, KNG1, KRT12, KRT16, KRT19, LAPTM4A.S, LDB3, LDHA, LGALS4, LIMCH1, LMO2, LOXL1, MAB21L2, MAL, MAL2, MATN2, MCM2, MCM4.S, MCM5.S, MCM7.S, MCUR1, MFAP2, MLST8, MMP11, MPO (PMID 15901671)
- MPO.S, MSANTD4, MTUS1, MUC2, MUSTN1, MYBPC3, MYCN.L, MYH4, MYOZ2, NAT16, NCALD, NCL, NDRG1.L, NDRG4.L, NDUFAF7, NEFF1.S, NOS1, NR2F1, NR2F2, NR5A2, NR5A2.L, NUP210, OCM4.3.L, OTOG, PABPC1.S, PALMD, PAX2, PDCL3, PDE9A, PDGFA, PDGFRA, PDLIM3, PDLIM5, PFKP, PGAM2, PHKG1, PMP22, POLB, PPARA, PRKAG3, PRPH, PRSS27, PTAFR, PTCH2, PTGS1, PURB, RAB27A, RBM28, RBM5, RNPEP, S100A10, SALL2, SCIN, SDC2.S, SEMA3A, SERPINC1, SERPIND1, SERPINE1, SERPINF1, SF3B1, SHH, SIX6, SLC15A2, SLC18A1, SLC1A3, SLC2A4, SLC37A4, SLC6A13, SLC7A7, SLIT1, SLURP1L.S, SMO, SMYD2, SNCG, SPARC, SPIN1, SPR, ST7, STAU1, STMN2, SYPL2, TDG, TDRD5, TEX10, TFAP2B, TGFB1, TGFB1I1, TGFBI, TGM2, THBS3, THBS4, TIPIN.L, TM6SF1, TMEM163, TMEM38A, TMOD4, TNC, TNNC1, TNNI1.2.L, TNNI2, TOP2A, TPM1, TRIM72, TRIP11, TRMT13, TSPAN18, TUBB, TUBB6, UBA1, UBA1.L, UBE2D4, UBTF.L, UFSP2, UHRF1, USP5.S, VAMP2.S, VANGL2.L, VCL, VSX1, WEE1.S, WNT11, XB5922676.S, ZBTB2, ZBTB33, ZMYND8, ZNF238.2.L, ZNF462 (PMID 15901671)
